O6a-O7a:*-C8y:C6a-C7a
KEGG reaction class RC00475 (atom-type changes at the reaction centre, the different atoms and the matched atoms)

[Substrate-product pairs]
  Acetate / 4-Methylumbelliferyl acetate
  Acetate / 4-Hydroxyphenyl acetate
  Acetate / Phenyl acetate
  4-Hydroxybenzoate / 4-Hydroxyphenyl-4-hydroxybenzoate
  2-Hydroxymuconate / 2-Hydroxy-6-oxo-6-(2-hydroxyphenoxy)-hexa-2,4-dienoate
  Irinotecan / 1,4'-Bipiperidine-1'-carboxylic acid
  NPC / 4-Amino-1-piperidinecarboxylic acid
  Acetate / Aspirin
  Orsellinate / Lecanoric acid
  Acetate / Phenyl acetate
  Gallate / Digallate

[Reactions]
  4-Methylumbelliferyl acetate + H2O <=> 4-Methylumbelliferone + Acetate (R04141)
  4-Hydroxyphenyl acetate + H2O <=> Hydroquinone + Acetate (R06893)
  Phenol + Acetate <=> Phenyl acetate + H2O (R01241)
  4-Hydroxyphenyl-4-hydroxybenzoate + H2O <=> 4-Hydroxybenzoate + Hydroquinone (R09105)
  2-Hydroxy-6-oxo-6-(2-hydroxyphenoxy)-hexa-2,4-dienoate + H2O <=> 2-Hydroxymuconate + Catechol (R05361)
  Irinotecan + H2O <=> SN-38 + 1,4'-Bipiperidine-1'-carboxylic acid (R08255)
  NPC + H2O <=> SN-38 + 4-Amino-1-piperidinecarboxylic acid (R08258)
  Aspirin + H2O <=> Salicylate + Acetate (R02942)
  Lecanoric acid + H2O <=> 2 Orsellinate (R00054)
  Phenyl acetate + H2O <=> Phenol + Acetate (R07342)
  Digallate + H2O <=> 2 Gallate (R00053)

[Pathways]
  Bisphenol degradation (rn00363)
  Dioxin degradation (rn00621)
  Metabolic pathways (rn01100)
  Microbial metabolism in diverse environments (rn01120)
  Degradation of aromatic compounds (rn01220)

[Orthologs]
  carboxylesterase 1 [EC:3.1.1.1] (K01044)
  carboxylesterase 2 [EC:3.1.1.1 3.1.1.84 3.1.1.56] (K03927)
  2-hydroxy-6-oxo-6-(2-hydroxyphenoxy)-hexa-2,4-dienoate hydrolase [EC:3.7.1.-] (K22717)
